# PTPRF (protein tyrosine phosphatase receptor type F)

Organism: Homo sapiens
Source: DEPOD

Protein substrates and sites (4):
- MET (MET proto-oncogene, receptor tyrosine kinase): (in vitro); PMID 16415345
- PTPRF (protein tyrosine phosphatase receptor type F): (in vivo); PMID 11158333
- CTNNB1 (catenin beta 1): (in vitro); PMID 10187801
- INSR (insulin receptor): (in vitro and in vivo); PMID 11158333, 1321126, 7852302, 8732688, 8995282
